KCNAB2 (Homo sapiens): relations recorded in Comparative Toxicogenomics Database
Gene-to-gene relations here were derived automatically, often by joining two papers through a shared chemical. They need not mean that one gene acts on the other.

KCNAB2 has its expression controlled by TGFB1 [PMID 30165855].
KCNAB2 is affected by 17beta-estradiol [PMID 30165855]; 4,4'-sulfonyldiphenol [PMID 31601247]; Aflatoxin B2 alpha [PMID 30157460]; Arsenic [PMID 25304211]; N(alpha)-methyl-L-tryptophan [PMID 31054353]; aflatoxin B1 [PMID 30157460]; all-trans-retinoic acid [PMID 15498508]; benzo[a]pyrene [PMID 27901495, 30157460]; benzo[e]pyrene [PMID 30157460]; bisphenol A [PMID 22576693, 25181051, 28505145, 29275510, 31250031, 31601247]; caffeine [PMID 35688186]; cisplatin [PMID 27392435, 27594783]; doxorubicin [PMID 29803840]; fulvestrant [PMID 31601247]; methapyrilene [PMID 30157460]; methyl methanesulfonate [PMID 23649840]; nickel atom [PMID 24768652, 25583101]; silicon dioxide [PMID 25895662]; sodium arsenite [PMID 24570342]; sulforaphane [PMID 31838189]; tamibarotene [PMID 15498508]; triclosan [PMID 30510588]; urethane [PMID 28818685]; valproic acid [PMID 29154799].